One subsystem of Richards2016 - Genome-scale metabolic reconstruction of Methanococcus maripaludis (iMR539) (BioModels BIOMD0000001099), a genome-scale metabolic model of Methanococcus maripaludis: 10 reactions and 11 genes.

- 2 H+ + Siroheme <-> Sirohydrochlorin + Fe2+ in the cytosol. S-Adenosyl-L-methionine:uroporphyrin-III C-methyltransferase (EC 4.99.1.4), encoded by MMP0089.
- NAD + Precorrin 2 <-> H+ + NADH + Sirohydrochlorin in the cytosol. S-Adenosyl-L-methionine:uroporphyrin-III C-methyltransferase (EC 1.3.1.76, 2.1.1.107), encoded by MMP0966 or MMP0089.
- 2 5-Aminolevulinate -> H+ + 2 H2O + Porphobilinogen in the cytosol. 5-Aminolevulinate hydro-lyase(adding 5-aminolevulinate and (EC 4.2.1.24), encoded by MMP1258.
- H2O + 4 Porphobilinogen -> 4 NH3 + Hydroxymethylbilane in the cytosol. Porphobilinogen ammonia-lyase (polymerizing) (EC 2.5.1.61, 4.3.1.8), encoded by MMP0872.
- Hydroxymethylbilane <-> H2O + UroporphyrinogenIII in the cytosol. Hydroxymethylbilane hydro-lyase(cyclizing) (EC 4.2.1.75), encoded by MMP0394.
- 4 H+ + UroporphyrinogenIII -> 4 CO2 + CoproporphyrinogenIII in the cytosol. Uroporphyrinogen-III carboxy-lyase (EC 4.1.1.37), encoded by MMP0830 and MMP1150.
- 5-Aminolevulinate <-> L-Glutamate1-semialdehyde in the cytosol. (S)-4-Amino-5-oxopentanoate 4,5-aminomutase (EC 5.4.3.8), encoded by MMP0224.
- H+ + NADPH + L-Glutamyl-tRNA-Glu <-> NADP + L-Glutamate1-semialdehyde + tRNA-Glu in the cytosol. L-glutamate-semialdehyde: NADP+ (EC 1.2.1.70), encoded by MMP0088.
- H+ + ATP + L-Glutamate + tRNA-Glu -> PPi + AMP + L-Glutamyl-tRNA-Glu in the cytosol. L-Glutamate:tRNA(Glu) ligase (AMP-forming) (EC 6.1.1.17, 6.1.1.24), encoded by MMP1011.
- Adenosylcobinamide-GDP + alpha-Ribazole -> GMP + Calomide in the cytosol. Adenosylcobalamin 5'-phosphate synthase (EC 2.7.8.26), encoded by MMP0938.

Genes: MMP0089, MMP1258, MMP0966, MMP0224, MMP0872, MMP0088, MMP1011, MMP0394, MMP0830, MMP1150, MMP0938

Subsystem: Heme and Siroheme Biosynthesis